Class: transporter

Ligands:
- Approved drug: amiloride (inhibitor, inhibition; pKi 6.3-7.1; rabbit; PMID 12832126)

Target: Sodium/hydrogen exchanger 2
Family: SLC9 family of sodium/hydrogen exchangers
Genes: human SLC9A2; mouse Slc9a2; rat Slc9a2